Kdelr1 (MGI:MGI:1915387)
GO-CAM causal activity model. Organism: Mus musculus.

Annotated activities:
- Kdelr1 acts causally upstream of or within T cell apoptotic process [mutant phenotype: PMID 26438836]
- Kdelr1 acts causally upstream of or within T cell differentiation [mutant phenotype: PMID 26438836]
- Kdelr1 acts causally upstream of or within T cell cytokine production [mutant phenotype: PMID 26438836]
Other statements:
- Kdelr1 (located in Golgi apparatus) [direct assay: PMID 15084279]
- Kdelr1 (located in cis-Golgi network) [direct assay: PMID 21187406]
- Kdelr1 (located in endoplasmic reticulum) [direct assay: PMID 24191021]